acefylline
Rattus norvegicus, Comparative Toxicogenomics Database, MeSH C019140

Effects on cell and tissue processes:
- acefylline results in increased positive regulation of cell death, in Skull, Osteoblasts, Cells, Cultured (PMID 26851681)
